WHI2 (SGD:S000005569)
Organism: Saccharomyces cerevisiae S288C
Type: Gene Ontology causal activity model

Annotated activities:
- WHI2 acts in positive regulation of transcription by RNA polymerase II (part of cellular response to oxidative stress) [PMID 12090248]
- WHI2 acts in actin filament organization [PMID 15020461]
- WHI2 acts in positive regulation of G1 to G0 transition [PMID 7001255]
- WHI2 acts in mitophagy [PMID 21429936]
- WHI2 acts in positive regulation of transcription by RNA polymerase II (part of cellular response to heat; input CTT1) [PMID 12090248]
- WHI2 acts in negative regulation of TORC1 signaling (part of cellular response to amino acid starvation) [PMID 30142151]
- WHI2 acts in positive regulation of transcription by RNA polymerase II (part of cellular hyperosmotic response) [PMID 12090248]
- WHI2 acts in endocytosis [PMID 15020461]
- WHI2 has protein phosphatase binding; input PSR1 [PMID 12090248]
Other statements:
- WHI2 (located in cell periphery) [PMID 26928762]